Relations of Homo sapiens POT1 in Comparative Toxicogenomics Database, through Pathway Commons

POT1 is affected by (-)-epigallocatechin 3-gallate [PMID 22079256]; 2,2',4,4',5,5'-hexachlorobiphenyl [PMID 26330309]; 2,3,7,8-tetrachlorodibenzodioxine [PMID 22574217]; 3,3',4,4',5-pentachlorobiphenyl [PMID 26330309]; Resveratrol [PMID 23557933]; aflatoxin B1 [PMID 27153756]; all-trans-retinoic acid [PMID 26330309]; aristolochic acid A [PMID 33212167]; benzo[a]pyrene [PMID 20106945, 27901495, 28329817]; bisphenol A [PMID 31601247, 36572933]; copper(II) sulfate [PMID 19549813]; cyclosporin A [PMID 25562108]; dicrotophos [PMID 28302478]; dimethyl sulfoxide [PMID 26330309]; doxorubicin [PMID 29803840]; methyl methanesulfonate [PMID 23649840]; methylisothiazolinone [PMID 31629900]; phorbol 13-acetate 12-myristate [PMID 26330309]; potassium chromate [PMID 22079256]; tert-butyl hydroperoxide [PMID 15336504]; testosterone [PMID 33359661]; valproic acid [PMID 23179753, 25979313, 28001369, 29154799].